Reaction: a [ThiI sulfur-carrier protein]-L-cysteine (MNXM12970) + AMP (MNXM728294) + Thiocarboxyadenylated-ThiS-Proteins (MNXM730271) = ThiI-S-sulfanylcysteine (MNXM683582) + a carboxy-adenylated-[ThiS sulfur-carrier protein] (MNXM8251)
Not balanced or not checked.
Compounds:
- a [ThiI sulfur-carrier protein]-L-cysteine (MNXM12970; metacycM:Sulfur-Carrier-Proteins-ThiI), C3H5NOS*2, charge 0, SMILES [*]N[C@@H](CS)C([*])=O
- AMP (MNXM728294; chebi:456215), C10H12N5O7P, charge -2, SMILES NC1=NC=NC2=C1N=CN2[C@@H]1O[C@H](COP(=O)([O-])[O-])[C@@H](O)[C@H]1O
- Thiocarboxyadenylated-ThiS-Proteins (MNXM730271; seedM:cpd28259), C4H7N2O2S*, charge 0, SMILES [*][NH2+]CC(=O)NCC(=O)[S-]
- ThiI-S-sulfanylcysteine (MNXM683582; seedM:cpd28256), C3H5NOS2*2, charge 0, SMILES [*][NH2+][C@@H](CS[S-])C([*])=O
- a carboxy-adenylated-[ThiS sulfur-carrier protein] (MNXM8251; metacycM:Adenylated-ThiS-Proteins), C14H18N7O9P*, charge -1, SMILES [*]NCC(=O)NCC(=O)OP(=O)([O-])OC[C@H]1O[C@@H](N2C=NC3=C2N=CN=C3N)[C@H](O)[C@@H]1O

The same reaction in each source database:
- ModelSEED: Adenylated-ThiS-Proteins + ThiI-S-sulfanylcysteine = AMP + Sulfur-Carrier-Proteins-ThiI + Thiocarboxyadenylated-ThiS-Proteins

Names: RXN-9788.c

Source identifiers: ModelSEED rxn25838
MetaNetX MNXR177586
